ABRAXAS1
Type: protein
Organism: Homo sapiens
Identifier: Q6UWZ7
Protein name: BRCA1-A complex subunit Abraxas 1

Targets:
- ABRAXAS1 up-regulates BRCA1 by binding. PMID 17525340
- ABRAXAS1 is a component of BRCA1-A complex (complex). PMID 20656690